Automatic matches of the figure's words to Homo sapiens gene names (unchecked): MMP14, CCL2, AGER, NFKB1, NCF1, MMP9

Caption: Therapeutic targeting RAGE/MT1-MMP/Rac1 axis in redox-sensitive signaling pathway in diabetic vascular complications. The schematic diagram shows that MT1-MMP is involved in AGEs/RAGE-dependent, redox-sensitive signaling pathways in cultured SMCs. The MT1-MMP/RAGE complex modifies this pathway and the blockade of RAGE/MT1-MMP axis are candidates for therapeutic strategy. These findings identify the attractive therapeutic targeting for RAGE/MT1-MMP/Rac1 in diabetic vascular complications47).
Paper: MEMBRANE TYPE 1-MATRIX METALLOPROTEINASE (MT1-MMP) IDENTIFIED AS A MULTIFUNCTIONAL REGULATOR OF VASCULAR RESPONSES. HIROSHI OHKAWARA, et al. Fukushima J Med Sci. 2015;61(2):91-100. PMC5131593, F2
Pathway figure: MEMBRANE TYPE 1-MATRIX METALLOPROTEINASE (MT1-MMP) IDENTIFIED AS A MULTIFUNCTIONAL REGULATOR OF VASCULAR RESPONSES
